GLRA1 (glycine receptor alpha 1)
Homo sapiens, PhosphoSitePlus regulatory sites

Protein type: Membrane protein, integral; Membrane protein, multi-pass; Transporter; Transporter, ion channel
UniProt: P23415

Modified sites with a known effect (1):
- S408 phosphorylation: PPPAPSKsPEEMRKL | function: molecular association, regulation; ubiquitination | process: neural plasticity; endocytosis, induced | protein binding: EPS15 (induced) | PMID 31433808; 32579955
